MNXR95324: Acyl-CoA: diacylglycerol acyltransferase (18:3(5Z,9Z,12Z))

Reaction: 1,2-Diacyl-sn-glycerol (1-hexadecanoyl,2-(11Z)-octadecenoyl, 16:0/18:1(11Z)) (MNXM145578) + Pinolenyl-coa (MNXM145692) = Triacylglycerol (16:0/18:1(11Z)/18:3(5Z,9Z,12Z)) (MNXM146631) + CoA (MNXM727276)
Not balanced or not checked.
Compounds:
- 1,2-Diacyl-sn-glycerol (1-hexadecanoyl,2-(11Z)-octadecenoyl, 16:0/18:1(11Z)) (MNXM145578; biggM:12dgr16018111Z)
- Pinolenyl-coa (MNXM145692; biggM:pacoa)
- Triacylglycerol (16:0/18:1(11Z)/18:3(5Z,9Z,12Z)) (MNXM146631; biggM:tag16018111Z1835Z9Z12Z)
- CoA (MNXM727276; chebi:57287), C21H32N7O16P3S, charge -4, SMILES CC(C)(COP(=O)([O-])OP(=O)([O-])OC[C@H]1O[C@@H](N2C=NC3=C2N=CN=C3N)[C@H](O)[C@@H]1OP(=O)([O-])[O-])[C@@H](O)C(=O)NCCC(=O)NCCS

The same reaction in each source database:
- BiGG ACOADAGAT16018111Z1835Z9Z12Z (Acyl-CoA: diacylglycerol acyltransferase (18:3(5Z,9Z,12Z))): Coenzyme A + Triacylglycerol (16:0/18:1(11Z)/18:3(5Z,9Z,12Z)) = 1,2-Diacyl-sn-glycerol (1-hexadecanoyl,2-(11Z)-octadecenoyl, 16:0/18:1(11Z)) + Pinolenyl-coa
- ModelSEED rxn34803 (acyl-CoA: diacylglycerol acyltransferase (18:3(5Z,9Z,12Z)); R_ACOADAGAT16018111Z1835Z9Z12Z): 1,2-Diacyl-sn-glycerol (1-hexadecanoyl,2-(11Z)-octadecenoyl, 16:0/18:1(11Z)) + pinolenyl-coa = CoA + Triacylglycerol (16:0/18:1(11Z)/18:3(5Z,9Z,12Z))
